Organism: Staphylococcus aureus (strain bovine RF122 / ET3-1)

Member: Formate--tetrahydrofolate ligase, gene fhs (SAB1592c), UniProt Q2YTF6, EC 6.3.4.3
  (6S)-5,6,7,8-tetrahydrofolate + formate + ATP = (6R)-10-formyltetrahydrofolate + ADP + phosphate [RHEA:20221]
  Evidence for the pathway: by sequence model
Member: Bifunctional protein FolD, gene folD (SAB0930c), UniProt Q2YX11, EC 1.5.1.5, 3.5.4.9
  (6R)-5,10-methylene-5,6,7,8-tetrahydrofolate + NADP(+) = (6R)-5,10-methenyltetrahydrofolate + NADPH [RHEA:22812]
  (6R)-5,10-methenyltetrahydrofolate + H2O = (6R)-10-formyltetrahydrofolate + H(+) [RHEA:23700]
  Function: Catalyzes the oxidation of 5,10-methylenetetrahydrofolate to 5,10-methenyltetrahydrofolate and then the hydrolysis of 5,10-methenyltetrahydrofolate to 10-formyltetrahydrofolate.
  Evidence for the pathway: by sequence model
Member: Serine hydroxymethyltransferase, gene glyA (SAB1997c), UniProt Q2YUJ1, EC 2.1.2.1
  (6R)-5,10-methylene-5,6,7,8-tetrahydrofolate + glycine + H2O = (6S)-5,6,7,8-tetrahydrofolate + L-serine [RHEA:15481]
  Cofactors: pyridoxal 5'-phosphate
  Location: Cytoplasm
  Function: Catalyzes the reversible interconversion of serine and glycine with tetrahydrofolate (THF) serving as the one-carbon carrier. This reaction serves as the major source of one-carbon groups required for the biosynthesis of purines, thymidylate, methionine, and other important biomolecules. Also exhibits THF-independent aldolase activity toward beta-hydroxyamino acids, producing glycine and aldehydes, via a retro-aldol mechanism.
  Evidence for the pathway: by sequence model

Pathway: tetrahydrofolate interconversion (one-carbon metabolism) in Staphylococcus aureus (strain bovine RF122 / ET3-1).
